g6pd (ZFIN:ZDB-GENE-070508-4)
GO-CAM causal activity model. Organism: Danio rerio.

Annotated activities:
- g6pd has UDP-glucose 6-dehydrogenase activity [mutant phenotype: PMID 30279493]
- g6pd has glucose-6-phosphate dehydrogenase activity [mutant phenotype: PMID 29317613]
- g6pd acts causally upstream of or within epiboly [mutant phenotype: PMID 29317613]